Cross-talk between one-carbon metabolism and Levodopa catabolism
DNA methylation changes associated with Parkinson’s disease progression: outcomes from the first longitudinal genome-wide methylation analysis in blood. Adrienne Henderson-Smith, et al. Epigenetics. 2019;14(4):365-382. PMC6557551, F4

Cross-talk between one-carbon metabolism and Levodopa catabolism. Diagram depicting the effects of dopamine metabolism on the one-carbon metabolic pathway. Conversion of levodopa to dopamine requires the breakage of S-adenosyl methionine as methyl group donor which is the same source of methyl groups used by DNA methyltransferases (DNMTs) to methylation cytosine residues. In addition, homocysteine produced by the conversion levodopa-dopamine is an inhibitor of DNMTs activity and may alter DNA methylation. COMT further mediates the conversion of dopamine into O-methyl derivatives (3-methoxytyramine) by consuming methyl groups from SAM. The potential interaction with PD medication is indicated, with Sinemet and Stalevo increasing levodopa levels and COMTAN inhibiting COMT activity.
